Kinase: NEK3 (NIMA related kinase 3)
Species: Homo sapiens
Database: PhosphoSitePlus kinase-substrate dataset
Notation: residue and position, then seven residues on each side, with modifiable residues in lower case

Substrates (2):
- NEK3 (NIMA related kinase 3): T165 FACTYVGtPYYVPPE in Pkinase (in vitro)
- SNAP29 (synaptosome associated protein 29): S105 MDQDLkIsQkHINsI in V-SNARE_C (in vitro)
